Operon: pfkB
Species: Escherichia coli K-12 MG1655
Database: RegulonDB 14.5
Location: 1806370-1807299, forward strand
Promoter sequences: the transcription start is the capital letter

Genes in order:
1. pfkB (b1723): 6-phosphofructokinase 2

Transcription units:
- pfkB, from promoter pfkBp1 (sigma38), start -19 from pfkB, sequence ctccaataaatcatattgttaatttcttcactttccgctgattcggtgccagactgaaatCagcctataggaggaaatgat. Strong evidence, PMID 6235149, 6310120, 32571968, 30810277.
- pfkB, from promoter pfkBp2 (sigma38), start -47 from pfkB, sequence atatttatctgcaaaattttaaataaagctccaataaatcatattgttaatttcttcactTtccgctgattcggtgccaga. Weak evidence, PMID 6235149, 6310120, 32571968, 30810277.
